ZDB-PUB-190304-1 csrp3 and muscle mechanical stability
Organism: Danio rerio
Type: Gene Ontology causal activity model
Gene products: csrp3

Activities:
1. activity of csrp3 [mutant phenotype: PMID 30826063]
   is causally upstream of or within response to muscle stretch [mutant phenotype: PMID 30826063]